Curated chemical-gene interactions, Comparative Toxicogenomics Database
Organism: Rattus norvegicus

The compound results in increased phosphorylation of protein:
- Mapk1, Mapk3 (PMID 24990929)

The compound results in increased activity of protein:
- Glra1 (PMID 32209479)

The compound affects the localization of protein:
- Hnrnpk (PMID 24990929)

The compound results in increased expression of mRNA:
- Hnrnpk (PMID 24990929)

Interactions in context:
- Cocaine inhibits the reaction [the compound results in increased activity of GLRA1 protein] (PMID 32209479)
- Dronabinol inhibits the reaction [Cocaine inhibits the reaction [the compound results in increased activity of GLRA1 protein]] (PMID 32209479)
- the compound results in increased expression of and results in increased phosphorylation of GRIA1 protein (PMID 24990929)
- HNRNPK mutant form inhibits the reaction [the compound results in increased expression of and results in increased phosphorylation of GRIA1 protein] (PMID 24990929)
- Cycloheximide inhibits the reaction [the compound results in increased expression of HNRNPK protein] (PMID 24990929)
- Dichlororibofuranosylbenzimidazole inhibits the reaction [the compound results in increased expression of HNRNPK mRNA] (PMID 24990929)
- the compound results in increased expression of and results in increased phosphorylation of HNRNPK protein (PMID 24990929)
- HNRNPK mutant form inhibits the reaction [the compound results in increased phosphorylation of MAPK1 protein] (PMID 24990929)
- HNRNPK mutant form inhibits the reaction [the compound results in increased phosphorylation of MAPK3 protein] (PMID 24990929)
- U 0126 inhibits the reaction [the compound results in increased phosphorylation of HNRNPK protein] (PMID 24990929)

Effects on cell and tissue processes:
- [5-hydroxypyrazinoic acid affects amino acid biosynthetic process] which results in decreased abundance of the compound, in Serum (PMID 28425350)
- [Acetaminophen affects amino acid biosynthetic process] which results in decreased abundance of the compound, in Plasma (PMID 32479839)
- [bromobenzene affects amino acid biosynthetic process] which results in increased abundance of the compound, in Plasma (PMID 32479839)
- [Pyrazinamide affects amino acid biosynthetic process] which results in decreased abundance of the compound, in Serum (PMID 28425350)
- [pyrazinoic acid affects amino acid biosynthetic process] which results in decreased abundance of the compound, in Serum (PMID 28425350)
- [Carticaine affects amino acid metabolic process] which results in increased abundance of the compound, in Schwann Cells, Cell Line, Transformed (PMID 39580065)
- [Cisplatin affects amino acid metabolic process] which results in decreased abundance of the compound, in Serum (PMID 39182635)
- [Clay affects amino acid metabolic process] which results in decreased abundance of the compound, in Kidney (PMID 34517062)
- [ershiwuwei shanhu affects amino acid metabolic process] which results in decreased abundance of the compound, in Liver (PMID 34517062)
- [ershiwuwei shanhu affects amino acid metabolic process] which results in decreased abundance of the compound, in Kidney (PMID 34517062)
- [ershiwuwei shanhu affects amino acid metabolic process] which results in increased abundance of the compound, in Serum (PMID 34517062)
- [Lidocaine affects amino acid metabolic process] which results in decreased abundance of the compound, in Schwann Cells, Cell Line, Transformed (PMID 39580065)
- [Carticaine affects amino acid transport] which results in decreased secretion of the compound, in Schwann Cells, Cell Line, Transformed (PMID 39580065)
- [Lidocaine affects amino acid transport] which results in decreased secretion of the compound, in Schwann Cells, Cell Line, Transformed (PMID 39580065)
- [Glutamine co-treated with the compound] affects calcium ion homeostasis, in Cerebral Cortex, Neurons, Cells, Cultured (PMID 36738894)
- [[Glutamine co-treated with the compound] affects calcium ion homeostasis] which results in increased uptake of Calcium, in Cerebral Cortex, Neurons, Cells, Cultured (PMID 36738894)
- [the compound co-treated with Adenosine co-treated with Thymidine] inhibits the reaction [Folic Acid deficiency results in decreased cell population proliferation], in Embryo, Mammalian, Telencephalon, Neurons, Cell Line (PMID 20534379)
- 6-Cyano-7-nitroquinoxaline-2,3-dione inhibits the reaction [the compound results in increased cell surface receptor signaling pathway], in Cerebral Cortex, Cell Membrane (PMID 30769291)
- 7-chlorokynurenic acid inhibits the reaction [the compound results in increased cell surface receptor signaling pathway], in Cerebral Cortex, Cell Membrane (PMID 30769291)
- the compound results in increased cell surface receptor signaling pathway, in Cerebral Cortex, Cell Membrane (PMID 30769291)
- [Acetaminophen affects cellular metabolic process] which results in increased secretion of the compound, in Kidney Tubules, Proximal, Epithelial Cells (PMID 33387578)
- [Gentamicins affects cellular metabolic process] which results in increased secretion of the compound, in Kidney Tubules, Proximal, Epithelial Cells (PMID 33387578)
- [Tetrachlorodibenzodioxin affects cellular metabolic process] which results in increased secretion of the compound, in Kidney Tubules, Proximal, Epithelial Cells (PMID 33387578)
- [acetosulfame affects metabolic process] which results in decreased abundance of the compound metabolite, in Feces (PMID 35588986)
- [methylmercuric chloride affects neurotransmitter metabolic process] which results in decreased abundance of the compound, in Feces (PMID 31918252)
- the compound inhibits the reaction [[Zearalenone co-treated with Lipopolysaccharides] results in increased positive regulation of cell death], in Insulin-Secreting Cells, Cell Line, Tumor (PMID 31586597)
- the compound promotes the reaction [N-Methylaspartate results in increased positive regulation of glutamate receptor signaling pathway], in Cerebral Cortex, Cell Membrane (PMID 30769291)
- the compound promotes the reaction [[N-Methylaspartate results in increased positive regulation of glutamate receptor signaling pathway] which results in increased susceptibility to Dizocilpine Maleate], in Cerebral Cortex, Cell Membrane (PMID 30769291)
- 3-(2-carboxypiperazin-4-yl)propyl-1-phosphonic acid inhibits the reaction [[Glutamic Acid co-treated with the compound] results in increased positive regulation of neuron death], in Cerebellar Cortex, Neurons, Cells, Cultured (PMID 33027616)
- 3-(2-carboxypiperazin-4-yl)propyl-1-phosphonic acid inhibits the reaction [perfluorooctane sulfonic acid promotes the reaction [[Glutamic Acid co-treated with the compound] results in increased positive regulation of neuron death]], in Cerebellar Cortex, Neurons, Cells, Cultured (PMID 33027616)
- [Glutamic Acid co-treated with the compound] results in increased positive regulation of neuron death, in Cerebellar Cortex, Neurons, Cells, Cultured (PMID 33027616)
- perfluorooctane sulfonic acid promotes the reaction [[Glutamic Acid co-treated with the compound] results in increased positive regulation of neuron death], in Cerebellar Cortex, Neurons, Cells, Cultured (PMID 33027616)
- perfluorooctanoic acid promotes the reaction [[Glutamic Acid co-treated with the compound] results in increased positive regulation of neuron death], in Cerebellar Cortex, Neurons, Cells, Cultured (PMID 33027616)
- the compound inhibits the reaction [Zearalenone results in increased pyroptosis], in Insulin-Secreting Cells, Cell Line, Tumor (PMID 31586597)
- the compound affects regulation of synaptic plasticity, in CA1 Region, Hippocampal (PMID 16631121)
- Strychnine inhibits the reaction [the compound affects regulation of synaptic plasticity], in CA1 Region, Hippocampal (PMID 16631121)

Compound: Glycine (MeSH D005998)
